TRNA-queuosine biosynthesis in Clostridium botulinum (strain ATCC 19397 / Type A)

Class: tRNA modification

Member: S-adenosylmethionine:tRNA ribosyltransferase-isomerase, gene queA (CLB_3098), UniProt A7FY18, EC 2.4.99.17
  7-aminomethyl-7-carbaguanosine(34) in tRNA + S-adenosyl-L-methionine = epoxyqueuosine(34) in tRNA + adenine + L-methionine + 2 H(+) [RHEA:32155]
  Location: Cytoplasm
  Evidence for the pathway: by sequence model
Member: Queuine tRNA-ribosyltransferase, gene tgt (CLB_3097), UniProt A7FY17, EC 2.4.2.29
  7-aminomethyl-7-carbaguanine + guanosine(34) in tRNA = 7-aminomethyl-7-carbaguanosine(34) in tRNA + guanine [RHEA:24104]
  Cofactors: Zn(2+)
  Function: Catalyzes the base-exchange of a guanine (G) residue with the queuine precursor 7-aminomethyl-7-deazaguanine (PreQ1) at position 34 (anticodon wobble position) in tRNAs with GU(N) anticodons (tRNA-Asp, -Asn, -His and -Tyr). Catalysis occurs through a double-displacement mechanism. The nucleophile active site attacks the C1' of nucleotide 34 to detach the guanine base from the RNA, forming a covalent enzyme-RNA intermediate. The proton acceptor active site deprotonates the incoming PreQ1, allowing a nucleophilic attack on the C1' of the ribose to form the product. After dissociation, two additional enzymatic reactions on the tRNA convert PreQ1 to queuine (Q), resulting in the hypermodified nucleoside queuosine (7-(((4,5-cis-dihydroxy-2-cyclopenten-1-yl)amino)methyl)-7-deazaguanosine).
  Evidence for the pathway: by sequence model
